# Dihydropteridine reductase (gene QDPR, UniProt Q3T0Z7, BMDBP00597)

Organism: Bos taurus
Type: enzyme
EC: 1.5.1.34
General function: Lipid transport and metabolism
Specific function: The product of this enzyme, tetrahydrobiopterin (BH-4), is an essential cofactor for phenylalanine, tyrosine, and tryptophan hydroxylases.

## Reactions
Tetrahydrobiopterin + NADP => Dihydrobiopterin + NADPH

## Associated metabolites
NADP; NAD; Tetrahydropteridine; Dihydropteridine

## Pathways
Pterine Biosynthesis (SMP0087250)